Pathway: L-arginine biosynthesis
Organism: Leptospira interrogans serogroup Icterohaemorrhagiae serovar copenhageni (strain Fiocruz L1-130)

Class: Amino-acid biosynthesis

Sub-pathway: L-ornithine and N-acetyl-L-glutamate from L-glutamate and N(2)-acetyl-L-ornithine (cyclic)
Step 1 of 1: Arginine biosynthesis bifunctional protein ArgJ, gene argJ (LIC_13271), UniProt P62062, EC 2.3.1.35, 2.3.1.1
  N(2)-acetyl-L-ornithine + L-glutamate = N-acetyl-L-glutamate + L-ornithine [RHEA:15349]
  L-glutamate + acetyl-CoA = N-acetyl-L-glutamate + CoA + H(+) [RHEA:24292]
  Location: Cytoplasm
  Evidence for the pathway: by sequence model

Sub-pathway: N(2)-acetyl-L-ornithine from L-glutamate
Step 1 of 4: Arginine biosynthesis bifunctional protein ArgJ, gene argJ (LIC_13271), UniProt P62062, EC 2.3.1.35, 2.3.1.1
  N(2)-acetyl-L-ornithine + L-glutamate = N-acetyl-L-glutamate + L-ornithine [RHEA:15349]
  L-glutamate + acetyl-CoA = N-acetyl-L-glutamate + CoA + H(+) [RHEA:24292]
  Location: Cytoplasm
  Evidence for the pathway: by sequence model
Step 2 of 4: Acetylglutamate kinase, gene argB (LIC_20090), UniProt Q75FU1, EC 2.7.2.8
  N-acetyl-L-glutamate + ATP = N-acetyl-L-glutamyl 5-phosphate + ADP [RHEA:14629]
  Location: Cytoplasm
  Function: Catalyzes the ATP-dependent phosphorylation of N-acetyl-L-glutamate.
  Evidence for the pathway: by sequence model
Step 3 of 4: N-acetyl-gamma-glutamyl-phosphate reductase, gene argC (LIC_11746), UniProt Q72RJ9, EC 1.2.1.38
  N-acetyl-L-glutamate 5-semialdehyde + phosphate + NADP(+) = N-acetyl-L-glutamyl 5-phosphate + NADPH + H(+) [RHEA:21588]
  Location: Cytoplasm
  Function: Catalyzes the NADPH-dependent reduction of N-acetyl-5-glutamyl phosphate to yield N-acetyl-L-glutamate 5-semialdehyde.
  Evidence for the pathway: by sequence model
Step 4 of 4: Acetylornithine aminotransferase, gene argD (LIC_11767), UniProt Q72RH8, EC 2.6.1.11
  N(2)-acetyl-L-ornithine + 2-oxoglutarate = N-acetyl-L-glutamate 5-semialdehyde + L-glutamate [RHEA:18049]
  Cofactors: pyridoxal 5'-phosphate
  Location: Cytoplasm
  Evidence for the pathway: by sequence model

Sub-pathway: carbamoyl phosphate from bicarbonate
Step 1 of 1: Carbamoyl phosphate synthase small chain, gene carA (LIC_12466), UniProt Q72PK5, EC 6.3.5.5
  hydrogencarbonate + L-glutamine + 2 ATP + H2O = carbamoyl phosphate + L-glutamate + 2 ADP + phosphate + 2 H(+) [RHEA:18633]
  L-glutamine + H2O = L-glutamate + NH4(+) [RHEA:15889]
  Evidence for the pathway: by sequence model
Step 1 of 1: Carbamoyl phosphate synthase large chain, gene carB (LIC_12883), UniProt Q72NF1, EC 6.3.4.16, 6.3.5.5
  hydrogencarbonate + L-glutamine + 2 ATP + H2O = carbamoyl phosphate + L-glutamate + 2 ADP + phosphate + 2 H(+) [RHEA:18633]
  hydrogencarbonate + NH4(+) + 2 ATP = carbamoyl phosphate + 2 ADP + phosphate + 2 H(+) [RHEA:18029]
  Cofactors: Mg(2+), Mn(2+)
  Function: Large subunit of the glutamine-dependent carbamoyl phosphate synthetase (CPSase). CPSase catalyzes the formation of carbamoyl phosphate from the ammonia moiety of glutamine, carbonate, and phosphate donated by ATP, constituting the first step of 2 biosynthetic pathways, one leading to arginine and/or urea and the other to pyrimidine nucleotides. The large subunit (synthetase) binds the substrates ammonia (free or transferred from glutamine from the small subunit), hydrogencarbonate and ATP and carries out an ATP-coupled ligase reaction, activating hydrogencarbonate by forming carboxy phosphate which reacts with ammonia to form carbamoyl phosphate.
  Evidence for the pathway: by sequence model

Sub-pathway: L-arginine from L-ornithine and carbamoyl phosphate
Step 1 of 3: Ornithine carbamoyltransferase, gene argF (LIC_11195), UniProt Q72T26, EC 2.1.3.3
  carbamoyl phosphate + L-ornithine = L-citrulline + phosphate + H(+) [RHEA:19513]
  Location: Cytoplasm
Step 2 of 3: Argininosuccinate synthase, gene argG (LIC_13324), UniProt P61524, EC 6.3.4.5
  L-citrulline + L-aspartate + ATP = 2-(N(omega)-L-arginino)succinate + AMP + diphosphate + H(+) [RHEA:10932]
  Location: Cytoplasm
  Evidence for the pathway: by sequence model
Step 3 of 3: Argininosuccinate lyase, gene argH (LIC_11840), UniProt Q72RA8, EC 4.3.2.1
  2-(N(omega)-L-arginino)succinate = fumarate + L-arginine [RHEA:24020]
  Location: Cytoplasm
  Evidence for the pathway: by sequence model
